INO80C (Homo sapiens): relations recorded in Comparative Toxicogenomics Database
This database curates links between chemicals and genes. Its gene-to-gene pairs are inferred by rule, often only because both genes are linked to the same chemical, so the cited papers may not show a direct effect.

INO80C has its expression controlled by INS [PMID 28628672].
INO80C has its state changed by AQP7 [PMID 11972053, 32406909]; AQP9 [PMID 11972053, 19341753, 32406909]; AS3MT [PMID 28537708, 32406909]; CTSL [PMID 23968587, 32406909]; GSTO1 [PMID 16930657, 32406909]; PNP [PMID 12928150, 19248796, 32406909]; SLCO1B1 [PMID 16479312, 32406909].
INO80C is affected by 3-isobutyl-1-methyl-7H-xanthine [PMID 28628672]; FR900359 [PMID 37730182]; Lactic Acid [PMID 30851411]; N(alpha)-methyl-L-tryptophan [PMID 31054353]; aflatoxin B1 [PMID 27153756]; aristolochic acid A [PMID 33212167]; arsenite(3-) [PMID 32406909]; benzo[a]pyrene [PMID 22228805, 27901495, 32234424]; benzo[a]pyrene diol epoxide I [PMID 19150397]; bisphenol A [PMID 28628672, 31601247]; cisplatin [PMID 27392435]; cyclosporin A [PMID 20106945, 25562108]; dexamethasone [PMID 28628672]; dicrotophos [PMID 28302478]; fulvestrant [PMID 31601247]; indometacin [PMID 28628672]; isobutanol [PMID 29432896]; quercitrin [PMID 25193878]; sodium arsenite [PMID 29319823]; urethane [PMID 28818685]; valproic acid [PMID 17963808, 23179753, 25979313, 29154799].
INO80C is in a complex with G3BP1.